EC 2.6.1.124: [amino-group carrier protein]-gamma-(L-ornithyl)-L-glutamate aminotransferase (BRENDA)
MetaCyc pathways: L-arginine biosynthesis IV (archaea)

Protein:
- lysJ (Q5JFW3); Thermococcus kodakarensis [Yoshida 2016]

Natural substrates and products:
- an [amino-group carrier protein]-C-terminal-[gamma-(L-glutamate 5-semialdehyde-2-yl)-L-glutamate] + L-glutamate -> an [amino-group carrier protein]-C-terminal-[gamma-(L-ornithyl)-L-glutamate] + 2-oxoglutarate; Thermococcus kodakarensis [Yoshida 2016]

Function:
- physiological function (the enzyme participates in an L-arginine biosynthetic pathway); Thermococcus kodakarensis [Yoshida 2016]

Cloning:
- the recombinant protein is produced in Escherichia coli BL21-CodonPlus (DE3)-RIL; Thermococcus kodakarensis [Yoshida 2016]

Names used:
- lysJ; Thermococcus kodakarensis [Yoshida 2016]

References:
[Yoshida 2016] Yoshida, A.; Tomita, T.; Atomi, H.; Kuzuyama, T.; Nishiyama, M. Lysine biosynthesis of Thermococcus kodakarensis with the capacity to function as an ornithine biosynthetic system (2016), J. Biol. Chem., 291, 21630-21643 .